Organism: Arabidopsis thaliana
Assembly: Heterotetramer

Components:
myo-inositol hexakisphosphate (CHEBI:17401), 1 copy
zinc(2+) (CHEBI:29105), 3 copies
TIR1 (Protein TRANSPORT INHIBITOR RESPONSE 1, UniProt Q570C0), 1 copy
ASK5 (SKP1-like protein 5, UniProt Q9M1X4), 1 copy
RBX1B (RING-box protein 1b, UniProt Q9M2B0), 1 copy
CUL2 (Cullin-2, UniProt Q9SRZ0), 1 copy

Ligands: indole-3-acetic acid (IAA) (CHEBI:16411)
EC: 2.3.2.27
Evidence: biological system reconstruction evidence based on inference from background scientific knowledge used in manual assertion (ECO:0005547)
References: PMID 21554755, PMID 17410169

Complex: SCF(TIR1) ubiquitin ligase complex, variant CUL2-RBX1B-ASK5
Complex Portal accession: CPX-1582
Also called: CRL1 complex; Cullin-RING Ligase 1 complex; Cullin-RING ubiquitin Ligase 1 complex; Cullin-Really Interesting New Gene E3 Ligase 1; Cullin-RING E3 ubiquitin ligase 1; SCF-TIR1 ubiquitin-ligase complex

SCF-TIR1 is a member of the SCF (Skp1-Cullin-F-box) E3 ubiquitin ligase family, which catalyse the last step of ubiquitination cascade, promoting transfer of ubiquitin from an E2 enzyme to form a covalent bond with a substrate lysine. It perceives auxin signal and degrades Aux/IAA transcription repressors.

Properties: CUL2 is elongated and functions as a scaffold in the complex. ASK5 binds to the N-terminal region of CUL2 and acts as an adapter recruiting the F-box protein TIR1 which binds to indole-3-acetic acid (IAA) and the substrate, Aux/IAA transcription repressors. RBX1B binds to the C-terminal cullin-homology domain of CUL2 and recruits E2 enzyme. The leucine-rich repeat domain of TIR1 contains an inositol hexakisphosphate co-factor and recognizes auxin and the Aux/IAA polypeptide substrate through a single surface pocket. Anchored to the base of the TIR1 pocket, auxin binds to a partially promiscuous site. Docked on top of auxin, the Aux/IAA substrate peptide occupies the rest of the TIR1 pocket and completely encloses the hormone-binding site. By filling in a hydrophobic cavity at the protein interface, auxin enhances the TIR1-substrate interactions by acting as a molecular glue.

Gene Ontology: response to auxin (GO:0009733); SCF ubiquitin ligase complex (GO:0019005); auxin-activated signaling pathway (GO:0009734)